MNXR184732: reaction in the MetaNetX namespace

Reaction: 3 a reduced two electron carrier (MNXM36) + sulfite (MNXM726339) + DsrC-disulfide-form (MNXM727365) = DsrC-persulfides (MNXM739904) + 3 Acceptor (MNXM8975) + 3 H2O (WATER)
Not balanced or not checked.
Compounds:
- a reduced two electron carrier (MNXM36; metacycM:Donor-H2), H4*, charge 0, SMILES [H][*]([H])([H])[H]
- sulfite (MNXM726339; chebi:17359), O3S, charge -2, SMILES O=S([O-])[O-]
- DsrC-disulfide-form (MNXM727365; seedM:cpd26984), C6H9N2O2S2*3, charge 1, SMILES [*][NH2+][C@H]1CSSC[C@@H](C([*])=O)N[*]C1=O
- DsrC-persulfides (MNXM739904; seedM:cpd26985), C6H11N2O2S3*3, charge 1, SMILES [*][NH2+][C@@H](CS)C(=O)[*][NH2+][C@@H](CS[S-])C([*])=O
- Acceptor (MNXM8975; keggC:C00028)
- H2O (WATER; mnx:WATER), H2O, charge 0, SMILES [H]O[H]
EC numbers: 1.8.99.5 (Transferred entry: 1.8.1.22)

The same reaction in each source database:
- ModelSEED rxn42653: 3 H2O + 3 Acceptor + DsrC-persulfides = 2 H+ + Sulfite + 3 Donor-H2 + DsrC-disulfide-form
